Relations of Homo sapiens LINC03064 in Comparative Toxicogenomics Database, through Pathway Commons

LINC03064 is affected by birabresib [PMID 35486664].